MNXR178708: TRANS-RXNAVI-26433.ce.brachyexp.ALLOLACTOSE_ALLOLACTOSE

Reaction: allolactose [side 1] = allolactose [side 2]
Mass and charge balanced. Transport between compartments.
Compounds:
- allolactose (MNXM1108189; chebi:36229), C12H22O11, charge 0, SMILES OC[C@H]1O[C@@H](OC[C@H]2OC(O)[C@H](O)[C@@H](O)[C@@H]2O)[C@H](O)[C@@H](O)[C@H]1O

The same reaction in each source database:
- ModelSEED rxn29371 (TRANS-RXNAVI-26433.ce.brachyexp.ALLOLACTOSE_ALLOLACTOSE): allolactose [outside] = allolactose [inside]
